HPV E7 to TBP1-mediated transcription
KEGG network element N00376, Homo sapiens
Type: Pathogen

Definition:
E7 -| TBP

Steps:
(1) E7 (Alphapapillomavirus protein E7) inhibits TBP.

Perturbants:
- K21809 (E7)  E7; HPV protein E7

Genes:
- TBP; TATA-box binding protein (GeneID 6908)

Network maps:
- Human papillomavirus (HPV) (nt06166)

Pathways:
- Human papillomavirus infection (hsa05165)

Diseases:
- Cervical cancer (H00030)

References:
- Maldonado E et al. Human papillomavirus-16 E7 protein inhibits the DNA interaction of the TATA binding transcription factor. J Cell Biochem 85:663-9 (2002) PMID:11968006
- Massimi P et al. Human papillomavirus type 16 E7 binds to the conserved carboxy-terminal region of the TATA box binding protein and this contributes to E7 transforming activity. J Gen Virol 78 ( Pt 10):2607-13 (1997) PMID:9349482
